EIF2AK3, eukaryotic translation initiation factor 2-alpha kinase 3 (Homo sapiens)
============================================================

Lipid-related gene in the LIPID MAPS Proteome Database (LMP002525). Gene ID 9451. UniProt Q9NZJ5.

Synonyms: PEK; PERK; WRS
Map Location: 2p12
Summary: The protein encoded by this gene phosphorylates the alpha subunit of eukaryotic translation-initiation factor 2 (EIF2), leading to its inactivation, and thus to a rapid reduction of translational initiation and repression of global protein synthesis. It is a type I membrane protein located in the endoplasmic reticulum (ER), where it is induced by ER stress caused by malfolded proteins. Mutations in this gene are associated with Wolcott-Rallison syndrome. [provided by RefSeq, Jan 2010]
Similarity: Belongs to the protein kinase superfamily.
KEGG pathways: Epstein-Barr virus infection; Herpes simplex infection; Influenza A; Non-alcoholic fatty liver disease (NAFLD)
GO function: ATP binding (IEA); protein serine/threonine kinase activity (IEA); translation initiation factor activity (IEA)
Domains: Protein kinase domain; Protein kinase, ATP binding site; Protein kinase-like domain; Quinonprotein alcohol dehydrogenase-like superfamily; Serine/threonine-protein kinase, active site